Organism: Ralstonia
Source: RegPrecise 3
Regulator type: Transcription factor
Regulation mode: repressor
Genomes: Ralstonia eutropha JMP134 (8 genes); Ralstonia metallidurans CH34 (4 genes)
Most common sites: ATCTGAAAACGTTTTCCGAA, TTCGGAAAACGTTTTCAGAT, CACGGAAAACGATTCCACAT, ATGTGGAATCGTTTTCCGTG

Regulated gene orthologs, most conserved first:
- Rmet_4645 (Putative extra-cytoplasmic solute receptor): 2 of 2 genomes (Reut_A1197, Rmet_4645)
- Rmet_4646 (Probable short-chain dehydrogenase): 2 of 2 genomes (Reut_A1195, Rmet_4646)
- PF02627 (Putative decarboxylase): 2 of 2 genomes (Reut_A1193, Rmet_4644)
- Rmet_4647 (Predicted transcriptional regulator, LacI family): 2 of 2 genomes (Reut_A1198, Rmet_4647)
- PF00501 (AMP-dependent synthetase and ligase): 1 of 2 genomes (Reut_A1196)
- COG0372 (Predicted citrate synthase): 1 of 2 genomes (Reut_A1194)

Regulog: Rmet_4647 - Ralstonia
Regulator family: LacI
